Deciphering the link between PI3K and PAK: An opportunity to target key pathways in pancreatic cancer?
Deciphering the link between PI3K and PAK: An opportunity to target key pathways in pancreatic cancer?. Kiruthikah Thillai, et al. Oncotarget. 2017 Feb 21;8(8):14173-14191. PMC5355171, Figure 2

Upon binding of growth factors to receptor tyrosine kinases (RTKs), the receptor gets activated through the phosphorylation of YXXM motifs. The activation of the RTKs will result into the recruitment of p85 and the p110 subunits, which together forms the phosphatidylinositol 3-kinase (PI3K), to the plasma membrane in order to phosphorylate the phosphatidylinositide 4,5- bisphosphate (PIP2) and transforms it into the phosphatidylinositide 3,4,5- triphosphate (PIP3). Alternatively, the PI3Ks can also be activated by KRAS, which alone can activate downstream signaling pathways such as the RAF-MEK-ERK pathway and result into cell proliferation and survival. The PI3K signaling pathway is normally inactivated through Phosphatase and tensin homolog (PTEN) converting PIP3 back into PIP2. PIP3 acts as a second messenger that can recruit AKT to the plasma membrane and activate downstream effectors such as Rac1, CDC42 and phosphoinositide-dependent kinase PDK1. Activated PDK1 is able to phosphorylate recruited AKT on the Thr308 residue. In addition, MTOR complex 2 (MTORC2) is able to phosphorylate AKT on the Ser473 residue. Phosphorylation of either or both residues of AKT results in downstream signaling events such as cell growth, protein synthesis and angiogenesis through MTORC1. Furthermore, activated AKT can also promote cell survival through inhibiting cellular processes such as glucose metabolism and apoptosis through blocking glycogen synthase kinase 3β (GSK3β) and pro-apoptotic members of the bcl-2 family; BAD and BAX respectively. Moreover, AKT can also inhibit apoptosis through the activation of Nuclear factor κβ (NF-κβ), and promote migration.

Text mining of the figure suggests these Homo sapiens genes: PTEN, KRAS, CDC42, PDK1, BAD, GSK3B, BAX
